COA1 (SGD:S000001419)
GO-CAM causal activity model. Organism: Saccharomyces cerevisiae S288C.

Annotated activities:
- COA1 acts in mitochondrial respiratory chain complex IV assembly [mutant phenotype: PMID 17882259]
- COA1 has no recorded molecular function [no data found: GO_REF:0000015]
Other statements:
- COA1 (located in mitochondrial inner membrane) [direct assay: PMID 17882259]
- COA1 (located in mitochondrial membrane) [direct assay: PMID 17882260]
- COA1 (located in mitochondrion) [high throughput direct assay: PMID 14576278]